Thermodynamics of the reactions of phosphopentomutase (EC 5.4.2.7), NIST TECRDB

D-ribose 1-phosphate(aq) = D-ribose 5-phosphate(aq)
  Kim Y.-A.; King M.T.; Teague W.E. Jr.; Rufo G.A. Jr.; Veech R.L.; Passonneau J.V.; Am. J. Physiol.; 262 E344 (1992). Method: enzymatic assay. Buffer: Mops.
  - K' 26, T 311.15 K, pH 7, pMg 3, I 0.25 M, rating A